A pathway curated in 2 organisms.

Sub-pathway: 1,3-diaminopropane from L-aspartate 4-semialdehyde
Step 1 of 2:
- Diaminobutyrate--2-oxoglutarate aminotransferase (EC 2.6.1.76), 2 proteins: L-2,4-diaminobutanoate + 2-oxoglutarate = L-aspartate 4-semialdehyde + L-glutamate
Step 2 of 2:
- L-2,4-diaminobutyrate decarboxylase (EC 4.1.1.86), 2 proteins: L-2,4-diaminobutanoate + H(+) = propane-1,3-diamine + CO2

Pathway: 1,3-diaminopropane biosynthesis (amine and polyamine biosynthesis).
